Left side:
- glutathione S,S-dioxide [glutathione S-sulfinate(2−)]: CHEBI:85586; formula C10H15N3O8S2, charge -2; SMILES [NH3+][C@@H](CCC(=O)N[C@@H](CSS(=O)[O-])C(=O)NCC(=O)[O-])C(=O)[O-]
- H2O [water]: CHEBI:15377; formula H2O, charge 0; SMILES O
Right side:
- sulfite: CHEBI:17359; formula O3S, charge -2; SMILES O=S([O-])[O-]
- glutathione [glutathionate(1−)]: CHEBI:57925; formula C10H16N3O6S, charge -1; SMILES [NH3+][C@@H](CCC(=O)N[C@@H](CS)C(=O)NCC(=O)[O-])C(=O)[O-]
- H(+) [hydron]: CHEBI:15378; formula H, charge 1; SMILES [H+]
Reaction SMILES (left to right): [NH3+][C@@H](CCC(=O)N[C@@H](CSS(=O)[O-])C(=O)NCC(=O)[O-])C(=O)[O-].[H]O[H]>>O=S([O-])[O-].[NH3+][C@@H](CCC(=O)N[C@@H](CS)C(=O)NCC(=O)[O-])C(=O)[O-].[H+]
Status: approved, chemically balanced.

Literature: PMID:22786886, PMID:25596185, PMID:24389926

These participants make up RHEA:28655: glutathione S,S-dioxide + H2O = sulfite + glutathione + H(+)
Cross-references: MetaCyc RXN-16574; KEGG R11947
Comment: This reaction can occur spontaneously. RHEA:28655 part of RHEA:12981
